Enzyme: SRK2E
Species: Arabidopsis thaliana
Database: iPTMnet
Note: the organism is that of the substrates

Substrates (phosphorylation sites) (3):
- KAT1 (1): T306 (RLIMS-P); T308 (RLIMS-P); PMID 19785574
- OST1 (Protein kinase superfamily protein): S18 (UniProt); S29 (UniProt); S43 (UniProt); S7 (UniProt); PMID 16766677
- OZS1 (C4-dicarboxylate transporter/malic acid transport protein): S113 (UniProt); S120 (UniProt); S59 (UniProt); S86 (UniProt); PMID 20128877
